formate dehydrogenase (cytochrome c-553)
Rhea reaction RHEA:15189

Enzyme classification: EC 1.17.2.3, formate dehydrogenase (cytochrome c-553)
Equation: 2 Fe(III)-[cytochrome c553] + formate = 2 Fe(II)-[cytochrome c553] + CO2 + H(+)
Left side:
- 2 x Fe(III)-[cytochrome c553]: GENERIC:10434; reactive part Fe(3+) (CHEBI:29034)
- formate: CHEBI:15740; formula CHO2, charge -1; SMILES O=C[O-]
Right side:
- 2 x Fe(II)-[cytochrome c553]: GENERIC:10433; reactive part Fe(2+) (CHEBI:29033)
- CO2 [carbon dioxide]: CHEBI:16526; formula CO2, charge 0; SMILES O=C=O
- H(+) [hydron]: CHEBI:15378; formula H, charge 1; SMILES [H+]
Reaction SMILES (left to right): [Fe+3].[Fe+3].[H]C(=O)[O-]>>[Fe+2].[Fe+2].O=C=O.[H+]
Status: approved, chemically balanced.
Gene Ontology function: GO:0047111 formate dehydrogenase (cytochrome-c-553) activity
Cross-references: MetaCyc 1.2.2.3-RXN; KEGG R03215

Enzymes curated in Swiss-Prot (1 proteins, 1 organisms):
- Nitratidesulfovibrio vulgaris (strain ATCC 29579 / DSM 644 / CCUG 34227 / NCIMB 8303 / VKM B-1760 / Hildenborough) (Desulfovibrio vulgaris): fdnG-3, Formate dehydrogenase 2 subunit alpha (cytochrome c-553) (Q727P3; experimental; PMID:21498650, PMID:8566699)

Literature: PMID:226135, PMID:4982127, PMID:21498650, PMID:8566699
